2-ethylhexanoic acid
Danio rerio, Comparative Toxicogenomics Database, MeSH C040668

2-ethylhexanoic acid results in decreased expression of mRNA:
- acox1, adh8a, adh8b, celf3a, cpt1b, dhfr, pex11a, rdh1, tyms (PMID 32979392)

2-ethylhexanoic acid results in increased expression of mRNA:
- aclya, hmgcra (PMID 32979392)

Effects on cell and tissue processes:
- 2-ethylhexanoic acid affects anatomical structure development, in Embryo, Nonmammalian, Tail (PMID 32979392)
- 2-ethylhexanoic acid affects cartilage development, in Face, Cartilage (PMID 33581288)
- 2-ethylhexanoic acid affects cranial skeletal system development, in Face, Cartilage (PMID 33581288)
- 2-ethylhexanoic acid affects embryo development, in Embryo, Nonmammalian (PMID 32979392)
- 2-ethylhexanoic acid affects head development, in Embryo, Nonmammalian, Head (PMID 32979392)
- 2-ethylhexanoic acid affects otolith development, in Embryo, Nonmammalian, Ear (PMID 32979392)
- 2-ethylhexanoic acid affects pericardium development, in Embryo, Nonmammalian, Pericardium (PMID 32979392)
- 2-ethylhexanoic acid affects vitellogenesis, in Embryo, Nonmammalian (PMID 32979392)
